(2S)-4-propylidenepyrrolidine-2-carboxy-adenylate (cpd45637) in ModelSEED biochemistry

formula C18H25N6O8P, charge 0, mass 483.397; SMILES CC/C=C1\C[NH2+][C@H](C(=O)OP(=O)([O-])OC[C@H]2O[C@@H](n3cnc4c(N)ncnc43)[C@H](O)[C@@H]2O)C1; InChIKey LYUURZHIMCWTDZ-SCXDUBFUSA-N

MetaCyc CPD-25720

Consumed in:
- PPi + (2S)-4-propylidenepyrrolidine-2-carboxy-adenylate => ATP + (2S)-4-propylidenepyrrolidine-2-carboxylate (rxn57206)
- (2S)-4-propylidenepyrrolidine-2-carboxy-adenylate + a holo SibD non-ribosomal peptide synthase <=> AMP + (2S)-4-propylidenepyrrolidine-2-carboxy-[SibD non-ribosomal peptide synthase] (rxn58185)